Type: protein
Organism: Homo sapiens

Curated causal relations that act on it:
Ub:E2 (complex: E2 conjugating enzyme, Ubiquitin) up-regulates the activity of [this protein] by ubiquitination.
  Evidence (PMID 34199813; Homo sapiens): The ubiquitination process is mediated sequentially by three classes of enzymes consisting of a Ub-activating enzyme E1, a Ub-conjugating enzyme E2, and a Ub ligase E3. Ub is first activated by E1 in an adenosine 5′-triphosphate (ATP)-dependent manner t

Regulated entity: TRIM56
Identifier: Q9BRZ2
Protein name: E3 ubiquitin-protein ligase TRIM56